# MEOX2 (mesenchyme homeobox 2)

Organism: Homo sapiens
Source: CollecTRI
Content: signed transcription factor to target gene interactions collected from curated and text-mined resources

Activated targets (2):
- BAX (BCL2 associated X, apoptosis regulator): GEREDB; PMID 18028807
- CDKN1A (cyclin dependent kinase inhibitor 1A): ExTRI, GOA, HTRI; PMID 12842453, 17074759, 19383287, 22206000

Repressed targets (1):
- BCL2 (BCL2 apoptosis regulator): GEREDB; PMID 18028807

Targets with no sign in the literature, counted as activated by default (4):
- NKX3-2 (NK3 homeobox 2): ExTRI; PMID 15024065
- MYF5 (myogenic factor 5): ExTRI, GEREDB; PMID 17301086, 19757389
- CDKN2A (cyclin dependent kinase inhibitor 2A): ExTRI, HTRI; PMID 19340300, 22206000
- RNF10 (ring finger protein 10): ExTRI; PMID 16335786
